MNXR133291: glutamate--cysteine ligase

Reaction: D-gamma-Glutamyl-L-alpha-aminobutyrate + ADP + phosphate = (2S)-2-aminobutanoate + D-glutamate + ATP
Not balanced or not checked.
Compounds:
- D-gamma-Glutamyl-L-alpha-aminobutyrate (MNXM167556; sabiorkM:21266)
- ADP (MNXM40333; chebi:456216), C10H12N5O10P2, charge -3, SMILES NC1=NC=NC2=C1N=CN2[C@@H]1O[C@H](COP(=O)([O-])OP(=O)([O-])[O-])[C@@H](O)[C@H]1O
- phosphate (MNXM9; chebi:43474), HO4P, charge -2, SMILES [H]OP(=O)([O-])[O-]
- (2S)-2-aminobutanoate (MNXM17054; chebi:74359), C4H9NO2, charge 0, SMILES CC[C@H]([NH3+])C(=O)[O-]
- D-glutamate (MNXM331; chebi:29986), C5H8NO4, charge -1, SMILES [NH3+][C@H](CCC(=O)[O-])C(=O)[O-]
- ATP (MNXM3; chebi:30616), C10H12N5O13P3, charge -4, SMILES NC1=NC=NC2=C1N=CN2[C@@H]1O[C@H](COP(=O)([O-])OP(=O)([O-])OP(=O)([O-])[O-])[C@@H](O)[C@H]1O
EC numbers: 6.3.2.2 (glutamate--cysteine ligase)

The same reaction in each source database:
- SABIO-RK 7217: ATP + D-Glutamate + L-alpha-Aminobutyrate = ADP + Phosphate + D-gamma-Glutamyl-L-alpha-aminobutyrate
